nonylphenol
Scophthalmus maximus, Comparative Toxicogenomics Database, MeSH C025256

Nonylphenol results in increased expression of protein:
- ZRP (PMID 16621060)
